Ltn1: innate immunity interactions
Curated in InnateDB. Organism: Mus musculus.

Eed physically associates with Ltn1 (physical association). coimmunoprecipitation, stem cell, embryo, PMID 24457600